Organism: Homo sapiens

Regulation collected from pathway and interaction resources:
1. AR (Androgen receptor) regulates transcription of [this gene product] [HTRIdb; PMID 20610535]
2. NEUROD1 (Neurogenic differentiation factor 1) induces transcription of [this gene product] [ExTRI, Pavlidis2021; PMID 15793245]
3. hsa-miR-708 targets the mRNA of [this gene product] [miRTarBase; PMID 23328481, 26075749]
4. hsa-miR-198 targets the mRNA of [this gene product] [miRTarBase; PMID 24519663]

Intercellular roles and location: intracellular, ion channel, transmembrane, transmembrane predicted, transporter

Target: NNAT
Identifier: Q16517
Protein name: Neuronatin